Pathway figure: Model describing the movement of preleptotene spermatocytes across the BTB
Paper: Tight junctions in the testis: new perspectives. Dolores D. Mruk, et al. Philos Trans R Soc Lond B Biol Sci. 2010 May 27;365(1546):1621-1635. PMC2871926, F1

Caption: A model describing the movement of preleptotene spermatocytes across the BTB. (a) An electron micrograph showing part of the seminiferous epithelium from the adult rat testis. Depicted here are two adjacent Sertoli cells resting on the tunica propria which is composed of the basement membrane (bm), a layer of peritubular myoid cells (pmc) and the lymphatic endothelium (see asterisks). The BTB is typified by coexisting junctions, namely TJs, basal ES and D-GJs. Red arrowheads point to bundles of actin microfilaments sandwiched in between the Sertoli cell plasma membrane and the endoplasmic reticulum (er), and these are characteristic of the basal ES. (b) A schematic view of a cross section of the seminiferous epithelium at stage VII of the seminiferous epithelial cycle, showing germ cells (i.e. spermatogonium, preleptotene spermatocyte, pachytene spermatocyte, elongating spermatid and elongated spermatid) at different stages of development. The BTB, which is situated above a migrating preleptotene spermatocyte (see circles), divides the seminiferous epithelium into two compartments: a basal compartment and an adluminal compartment. Sertoli (SC), peritubular myoid and Leydig cells are also depicted. (c) A magnified view of the BTB at stage VII of the seminiferous epithelial cycle before a preleptotene spermatocyte transits across the BTB. Different proteins (see key) that constitute the BTB are shown, and these include TJ, basal ES and D-GJ proteins, some of which are phosphorylated. Testosterone synthesized by Leydig cells can upregulate several BTB constituent proteins. Thus, it plays an important role in maintaining barrier function. Desmosome junctions are linked to intermediate filaments through an adaptor such as desmoplakin but as it is not yet known if this protein localizes to the BTB, it is depicted as a dotted line open circle with question mark. As described in the text for viruses and cancer cells, TJ proteins may regulate germ cell cycle progression. (d) A schematic view of a cross section of the seminiferous epithelium at late stage VIII of the seminiferous epithelial cycle immediately following spermiation. Shown here is a leptotene spermatocyte within the intermediate compartment. (e) A magnified view of the intermediate compartment at late stage VIII of the seminiferous epithelial cycle. During the movement of preleptotene spermatocytes across the BTB, the following cellular events are likely to take place. De novo protein synthesis, as well as testosterone, are likely to facilitate the assembly of a ‘new’ Sertoli cell barrier below a migrating preleptotene spermatocyte. Protein phosphorylation may also play a critical role in this cellular event. Cytokines released by Sertoli and germ cells regulate BTB constituent proteins by activating proteases, which cleave proteins and/or by initiating endocytosis, which internalizes integral membrane proteins. Endocytosed integral membrane proteins may undergo proteolysis, and soluble fragments of proteins may be produced by ectodomain shedding. These soluble fragments may have functions that are different from their full-length counterparts. Nevertheless, in both cases, the ‘old’ BTB situated above a leptotene spermatocyte is breached, signalling to preleptotene spermatocytes that they may begin to cross the barrier. Concurrently, proteins that have been endocytosed but not destined for proteolysis may travel to the opposite pole of the leptotene spermatocyte by transcytosis as barrier integrity must be maintained during spermatogenesis. Recycling of endocytosed proteins is probably facilitated by Rab GTPases and other proteins of the endocytic pathway. Before arriving at their final destination (i.e. below a leptotene spermatocyte), it is also possible that endocytosed proteins are transiently inserted back into the Sertoli cell plasma membrane to form homotypic or heterotypic interactions with the migrating germ cell, thereby creating a ‘channel.’ These events contribute to assembly of a ‘new’ BTB.
